Category: transient receptor potential cation
Organism: Homo sapiens
Source: HGNC, functional category of intercellular communication
Parent category: ion channel

Members (26):
1. MCOLN2, MCOLN3, PKD2, PKD2L1, PKD2L2, TRPA1, TRPC1, TRPC3, TRPC4, TRPC5, TRPC6, TRPC7, TRPM1, TRPM2, TRPM3, TRPM4, TRPM5, TRPM6, TRPM7, TRPM8, TRPV1, TRPV2, TRPV3, TRPV4, TRPV5, TRPV6